VEGFR3 signaling in lymphatic endothelium

Organism: Homo sapiens
Source: NCI-Nature Pathway Interaction Database lymphangiogenesis_pathway

Outcomes:
- cell survival: activators (+): MKK4 (MAP2K4) {active}
- cell survival: activators (+): JNK cascade
- vasculogenesis: activators (+): VEGFR3/VEGFC-D {active}
- lymphangiogenesis: activators (+): VEGFR3/VEGFC-D {active}
- DNA mediated transformation: inhibited by: SHC/GRB2/SOS1 {active, form 3}
- cell proliferation: activators (+): Erk1-2-active (MAPK3) {active}
- cell migration: activators (+): VEGFR3/Type I Collagen/alpha2/beta1 Integrin {active}
- cell migration: activators (+): VEGFR3/Fibronectin/alpha5/beta1 Integrin {active}
- cell migration: activators (+): VEGFR3/VEGFD/Fibronectin/alpha5/beta1 Integrin {active}
- cell migration: activators (+): VEGFR3/VEGFD/Fibronectin/alpha4/beta1 Integrin {active}
- cell migration: activators (+): VEGFR3/Fibronectin/alpha4/beta1 Integrin {active}
- cell migration: activators (+): VEGFR3/VEGFD/Type I Collagen/alpha2/beta1 Integrin {active}
- cell migration: activators (+): VEGFR3/VEGFD/Type I Collagen/alpha1/beta1 Integrin {active}
- cell migration: activators (+): VEGFR3/Type I Collagen/alpha1/beta1 Integrin {active}

Steps (the source gives no order; links and order are inferred where one step's product is used by another):

1. Complex assembly
Inputs: VEGFC-D + VEGFR3 (FLT4) [plasma membrane]
Outputs: VEGFR3/VEGFC-D {active} [plasma membrane]
Where:
  VEGFC-D = any of VEGFD, VEGFC
  VEGFR3/VEGFC-D {active} = complex of 2 VEGFC-D, 2 VEGFR3 (FLT4) {O4'-phospho-L-tyrosine at 1063, O4'-phospho-L-tyrosine at 1068, O4'-phospho-L-tyrosine at 1230, O4'-phospho-L-tyrosine at 1231, O4'-phospho-L-tyrosine at 1333, O4'-phospho-L-tyrosine at 1337, O4'-phospho-L-tyrosine at 1363}
References, PMID: 8617204, 9927207, 16076871, 10449752, 9012504, 9247316, 9435229, 16633338, 12881528
Followed by: step 2, step 4, step 6, vasculogenesis, lymphangiogenesis

2.
Inputs: SHC/GRB2/SOS1 {form 2}
Outputs: SHC/GRB2/SOS1 {active, form 3} [plasma membrane]
Enzyme or catalyst: VEGFR3/VEGFC-D {active} [plasma membrane]
Where:
  SHC/GRB2/SOS1 {form 2} = complex of p52 SHC (SHC1), SOS1, Grb2
  SHC/GRB2/SOS1 {active, form 3} = complex of p52 SHC (SHC1) {O4'-phospho-L-tyrosine at 239, O4'-phospho-L-tyrosine at 240, O4'-phospho-L-tyrosine at 313}, SOS1, Grb2
References, PMID: 9927207, 7675451, 8662748
Followed by: step 4, step 3, DNA mediated transformation

3.
Inputs: Erk1-2
Outputs: Erk1-2-active (MAPK3) {active}
Enzyme or catalyst: SHC/GRB2/SOS1 {active, form 3} [plasma membrane]
Where:
  Erk1-2 = any of Erk1 (MAPK3), Erk2 (MAPK1)
  Erk1-2-active (MAPK3) {active} = any of Erk1 (MAPK3) {active, O-phospho-L-threonine at 201, O4'-phospho-L-tyrosine at 203}, Erk2 (MAPK1) {active, O-phospho-L-threonine at 182, O4'-phospho-L-tyrosine at 184}
References, PMID: 16076871
Followed by: step 10, cell proliferation, cell migration

4.
Inputs: PI3K {form 2}
Outputs: PI3K {active, form 1}
Takes place in: plasma membrane
Enzyme or catalyst: SHC/GRB2/SOS1 {active, form 3} | VEGFR3/VEGFC-D {active}
Where:
  PI3K {form 2} = complex of P110-alpha (PIK3CA), PIK3R1
  PI3K {active, form 1} = complex of P110-alpha (PIK3CA), PIK3R1
References, PMID: 16076871, 11532940
Followed by: step 5

5.
Inputs: Akt1
Outputs: Akt1 {active, O-phospho-L-threonine at 308, O-phospho-L-serine at 473}
Takes place in: plasma membrane
Enzyme or catalyst: PI3K {active, form 1}
References, PMID: 11532940

6. Complex assembly
Inputs: VEGFR3/VEGFC-D {active} [plasma membrane] + Crk [cytoplasm]
Outputs: VEGFR3/VEGFC-D/Crk {active} [plasma membrane]
Where:
  VEGFR3/VEGFC-D/Crk {active} = complex of 2 VEGFC-D, Crk, 2 VEGFR3 (FLT4) {O4'-phospho-L-tyrosine at 1063, O4'-phospho-L-tyrosine at 1068, O4'-phospho-L-tyrosine at 1230, O4'-phospho-L-tyrosine at 1231, O4'-phospho-L-tyrosine at 1333, O4'-phospho-L-tyrosine at 1337, O4'-phospho-L-tyrosine at 1363}
References, PMID: 16076871
Followed by: step 7

7.
Inputs: MKK4 (MAP2K4)
Outputs: MKK4 (MAP2K4) {active}
Takes place in: cytoplasm
Enzyme or catalyst: VEGFR3/VEGFC-D/Crk {active} [plasma membrane]
References, PMID: 16076871
Followed by: cell survival

8.
Inputs: PKC (PRRT2)
Outputs: PKC (PRRT2) {active}
Enzyme or catalyst: VEGFR3/VEGFC-D {active}
References, PMID: 11532940
Followed by: step 9

9.
Inputs: Erk1-2
Outputs: Erk1-2-active (MAPK3) {active}
Enzyme or catalyst: PKC (PRRT2) {active}
References, PMID: 11532940
Followed by: step 10, cell proliferation, cell migration

10.
Inputs: p90S6K (RPS6KA1)
Outputs: p90S6K (RPS6KA1) {active, O-phospho-L-serine at 380}
Enzyme or catalyst: Erk1-2-active (MAPK3) {active}
References, PMID: 11335727, 11532940
Followed by: step 11

11.
Inputs: CREB1
Outputs: CREB1 {active, O-phospho-L-serine at 133}
Enzyme or catalyst: p90S6K (RPS6KA1) {active, O-phospho-L-serine at 380} | p38alpha-beta-active (MAPK14) {active}
Where:
  p38alpha-beta-active (MAPK14) {active} = any of p38 alpha (MAPK14) {active, O-phospho-L-threonine at 180, O4'-phospho-L-tyrosine at 182}, p38 beta (MAPK11) {active, O-phospho-L-threonine at 180, O4'-phospho-L-tyrosine at 182}
References, PMID: 11335727, 11532940

12. Complex assembly
Inputs: alpha4/beta1 Integrin/Fibronectin {active} + VEGFR3/VEGFD {active}
Outputs: VEGFR3/VEGFD/Fibronectin/alpha4/beta1 Integrin {active}
Takes place in: plasma membrane
Where:
  alpha4/beta1 Integrin/Fibronectin {active} = complex of beta1 integrin (ITGB1), 2 Fibronectin (FN1), alpha4 Integrin (ITGA4)
  VEGFR3/VEGFD {active} = complex of 2 VEGFR3 (FLT4) {O4'-phospho-L-tyrosine at 1063, O4'-phospho-L-tyrosine at 1068}, 2 VEGFD
  VEGFR3/VEGFD/Fibronectin/alpha4/beta1 Integrin {active} = complex of beta1 integrin (ITGB1), 2 Fibronectin (FN1), alpha4 Integrin (ITGA4), 2 VEGFD, 2 VEGFR3 (FLT4) {O4'-phospho-L-tyrosine at 1063, O4'-phospho-L-tyrosine at 1068, O4'-phospho-L-tyrosine at 1230, O4'-phospho-L-tyrosine at 1231, O4'-phospho-L-tyrosine at 1265, O4'-phospho-L-tyrosine at 1333, O4'-phospho-L-tyrosine at 1337, O4'-phospho-L-tyrosine at 1363}
References, PMID: 11553610
Followed by: cell migration

13. Complex assembly
Inputs: Fibronectin/alpha5/beta1 Integrin {active} + VEGFR3/VEGFD {active}
Outputs: VEGFR3/VEGFD/Fibronectin/alpha5/beta1 Integrin {active}
Takes place in: plasma membrane
Where:
  Fibronectin/alpha5/beta1 Integrin {active} = complex of beta1 integrin (ITGB1), alpha5 Integrin (ITGA5), 2 Fibronectin (FN1)
  VEGFR3/VEGFD/Fibronectin/alpha5/beta1 Integrin {active} = complex of beta1 integrin (ITGB1), alpha5 Integrin (ITGA5), 2 Fibronectin (FN1), 2 VEGFD, 2 VEGFR3 (FLT4) {O4'-phospho-L-tyrosine at 1063, O4'-phospho-L-tyrosine at 1068, O4'-phospho-L-tyrosine at 1230, O4'-phospho-L-tyrosine at 1231, O4'-phospho-L-tyrosine at 1265, O4'-phospho-L-tyrosine at 1333, O4'-phospho-L-tyrosine at 1337, O4'-phospho-L-tyrosine at 1363}
References, PMID: 11553610
Followed by: cell migration

14. Complex assembly
Inputs: alpha4/beta1 Integrin/Fibronectin {active} + VEGFR3 (FLT4)
Outputs: VEGFR3/Fibronectin/alpha4/beta1 Integrin {active}
Takes place in: plasma membrane
Where:
  VEGFR3/Fibronectin/alpha4/beta1 Integrin {active} = complex of beta1 integrin (ITGB1), 2 Fibronectin (FN1), alpha4 Integrin (ITGA4), VEGFR3 (FLT4) {active, O4'-phospho-L-tyrosine at 1063, O4'-phospho-L-tyrosine at 1068}
References, PMID: 11553610
Followed by: cell migration

15. Complex assembly
Inputs: Fibronectin/alpha5/beta1 Integrin {active} + VEGFR3 (FLT4)
Outputs: VEGFR3/Fibronectin/alpha5/beta1 Integrin {active}
Takes place in: plasma membrane
Where:
  VEGFR3/Fibronectin/alpha5/beta1 Integrin {active} = complex of beta1 integrin (ITGB1), alpha5 Integrin (ITGA5), VEGFR3 (FLT4) {O4'-phospho-L-tyrosine at 1063, O4'-phospho-L-tyrosine at 1068}, 2 Fibronectin (FN1)
References, PMID: 11553610
Followed by: cell migration

16. Complex assembly
Inputs: Type I Collagen/alpha1/beta1 Integrin {active} + VEGFR3 (FLT4)
Outputs: VEGFR3/Type I Collagen/alpha1/beta1 Integrin {active}
Takes place in: plasma membrane
Where:
  Type I Collagen/alpha1/beta1 Integrin {active} = complex of beta1 integrin (ITGB1), 2 COL1A1, alpha1 Integrin (ITGA1), COL1A2
  VEGFR3/Type I Collagen/alpha1/beta1 Integrin {active} = complex of beta1 integrin (ITGB1), VEGFR3 (FLT4) {O4'-phospho-L-tyrosine at 1063, O4'-phospho-L-tyrosine at 1068}, 2 COL1A1, alpha1 Integrin (ITGA1), COL1A2
References, PMID: 11553610
Followed by: cell migration

17. Complex assembly
Inputs: alpha2/beta1 Integrin/Type I Collagen {active} + VEGFR3 (FLT4)
Outputs: VEGFR3/Type I Collagen/alpha2/beta1 Integrin {active}
Takes place in: plasma membrane
Where:
  alpha2/beta1 Integrin/Type I Collagen {active} = complex of beta1 integrin (ITGB1), alpha2 Integrin (ITGA2), 2 COL1A1, COL1A2
  VEGFR3/Type I Collagen/alpha2/beta1 Integrin {active} = complex of beta1 integrin (ITGB1), VEGFR3 (FLT4) {O4'-phospho-L-tyrosine at 1063, O4'-phospho-L-tyrosine at 1068}, alpha2 Integrin (ITGA2), 2 COL1A1, COL1A2
References, PMID: 11553610
Followed by: cell migration

18. Complex assembly
Inputs: alpha2/beta1 Integrin/Type I Collagen {active} + VEGFR3/VEGFD {active}
Outputs: VEGFR3/VEGFD/Type I Collagen/alpha2/beta1 Integrin {active}
Takes place in: plasma membrane
Where:
  VEGFR3/VEGFD/Type I Collagen/alpha2/beta1 Integrin {active} = complex of beta1 integrin (ITGB1), alpha2 Integrin (ITGA2), 2 COL1A1, 2 VEGFD, COL1A2, 2 VEGFR3 (FLT4) {O4'-phospho-L-tyrosine at 1063, O4'-phospho-L-tyrosine at 1068, O4'-phospho-L-tyrosine at 1230, O4'-phospho-L-tyrosine at 1231, O4'-phospho-L-tyrosine at 1265, O4'-phospho-L-tyrosine at 1333, O4'-phospho-L-tyrosine at 1337, O4'-phospho-L-tyrosine at 1363}
References, PMID: 11553610
Followed by: cell migration

19. Complex assembly
Inputs: Type I Collagen/alpha1/beta1 Integrin {active} + VEGFR3/VEGFD {active}
Outputs: VEGFR3/VEGFD/Type I Collagen/alpha1/beta1 Integrin {active}
Takes place in: plasma membrane
Where:
  VEGFR3/VEGFD/Type I Collagen/alpha1/beta1 Integrin {active} = complex of beta1 integrin (ITGB1), 2 COL1A1, VEGFR3 (FLT4) {O4'-phospho-L-tyrosine at 1063, O4'-phospho-L-tyrosine at 1068, O4'-phospho-L-tyrosine at 1230, O4'-phospho-L-tyrosine at 1231, palmitoylated residue [residue=Y] at 1265, O4'-phospho-L-tyrosine at 1333, O4'-phospho-L-tyrosine at 1337, O4'-phospho-L-tyrosine at 1363}, alpha1 Integrin (ITGA1), 2 VEGFD, COL1A2, VEGFR3 (FLT4) {O4'-phospho-L-tyrosine at 1063, O4'-phospho-L-tyrosine at 1068, O4'-phospho-L-tyrosine at 1230, O4'-phospho-L-tyrosine at 1231, O4'-phospho-L-tyrosine at 1265, O4'-phospho-L-tyrosine at 1333, O4'-phospho-L-tyrosine at 1337, O4'-phospho-L-tyrosine at 1363}
References, PMID: 11553610
Followed by: cell migration

Participating genes (26): AKT1, COL1A1, COL1A2, CREB1, CRK, FLT4, FN1, GRB2, ITGA1, ITGA2, ITGA4, ITGA5, ITGB1, MAP2K4, MAPK1, MAPK11, MAPK14, MAPK3, PIK3CA, PIK3R1, PRRT2, RPS6KA1, SHC1, SOS1, VEGFC, VEGFD